Causal activity model. Organism: Saccharomyces cerevisiae S288C.

1. homoserine O-acetyltransferase activity, enabled by MET2 [automatically integrated combinatorial: GO_REF:0000123]
   acetyl-CoA(4-) + L-homoserine zwitterion => coenzyme A(4-) + O-acetyl-L-homoserine zwitterion [GO_REF:0000123]
   occurs in: cytosol [GO_REF:0000123]
   part of: L-homocysteine biosynthetic process [GO_REF:0000123]
   provides input for step 2 (MET17 O-acetylhomoserine aminocarboxypropyltransferase activity) [automatically integrated combinatorial: GO_REF:0000123]
2. O-acetylhomoserine aminocarboxypropyltransferase activity, enabled by MET17 [automatically integrated combinatorial: GO_REF:0000123]
   hydrogen sulfide + O-acetyl-L-homoserine zwitterion => hydron + acetate + L-homocysteine zwitterion [GO_REF:0000123]
   occurs in: cytosol [GO_REF:0000123]
   part of: L-homocysteine biosynthetic process [GO_REF:0000123]

Gene products: MET17, MET2

Model: L-homocysteine biosynthesis